Organism: Saccharomyces cerevisiae S288C
Source: YHTP2008, clusters from affinity purification and mass spectrometry

Subunits:
BRN1
SMC2
SMC4
YCG1
YCS4

Related known complex: nuclear condensin complex

Complex: High-throughput cluster 79